A mathematical model
Converted automatically from a diagram. The converter did not recognize some arrows, so a reaction below may stand for an inhibition or another kind of link.

Compartments: MITOCHONDRIA (size 1); comp_1 (size 1); default (size 1)

Species
- Protoheme: symbol species_0; in MITOCHONDRIA; initial 0; CHEBI:26355. Alternative name: Heme
- Negative feedback: symbol species_1; in MITOCHONDRIA; initial 0
- Erythropoietic protoporphyria
: symbol species_2; in default; initial 0; OMIM:177000. Alternative name: Ferrochelatase deficiency Abbreviation: EPP
- succinyl-CoA: symbol species_3; in MITOCHONDRIA; initial 0; CHEBI:15380
- CPOX: symbol species_4; in MITOCHONDRIA; initial 0; GeneID 1371. Alternative name: Copro-Oxidase
- Pentacarboxylporphyrin I: symbol species_5; in MITOCHONDRIA; initial 0; HMDB HMDB0000789. Alternative name: Pentacarboxyporphyrinogen I
- ALAS2: symbol species_6; in MITOCHONDRIA; initial 0; GeneID 212. Alternative name: ALA-Synthase
- Porphyria cutanea tarda

: symbol species_7; in default; initial 0; OMIM:176100. Alternative name: Hepatic uroporphyrinogen decarboxylase deficiency Abbreviation: PCT
- X-linked protophyria: symbol species_8; in default; initial 0; OMIM:300752. Alternative name: Erythroid 5-aminolevulinate synthase gain of function Abbreviation: XLPP
- FECH: symbol species_9; in MITOCHONDRIA; initial 0; GeneID 2235. Alternative name: Ferrocnelatase
- Pentacarboxyl porphyrinogen III: symbol species_10; in MITOCHONDRIA; initial 0; HMDB HMDB0001957. Alternative name: Pentacarboxyporphyrinogen III
- Lead poisoning [default]: symbol species_11; initial 0; OMIM:125270
- Heptaporphyrin: symbol species_12; in MITOCHONDRIA; initial 0; CHEBI:89912. Alternative name: Heptacarboxyporphyrinogen I
- Acute intermittent porphyria: symbol species_13; in default; initial 0; OMIM:176000. Alternative name: Porphobilinogen deaminase deficiency Abbreviation: AIP
- Heptacarboxylporphyrin III: symbol species_14; in MITOCHONDRIA; initial 0; HMDB HMDB0001956. Alternative name: Heptacarboxyporphyrinogen III
- ALAD: symbol species_15; in MITOCHONDRIA; initial 0; GeneID 210. Alternative name: ALA-Dehydratase
- Lead poisoning [default]: symbol species_16; initial 0. No OMIM link for this disease
- Hepatoerythropoietic porphyria: symbol species_17; in default; initial 0; OMIM:176100. Alternative name: Chronic hepatic prophyria Abbreviation: HEP
- Harderoporphyria: symbol species_18; in default; initial 0; OMIM:612732
- Coproporphyrinogen III: symbol species_19; in MITOCHONDRIA; initial 0; CHEBI:15439
- Hereditary coproporphyria
: symbol species_20; in default; initial 0; OMIM:121300. Alternative text: Coproporphyrinogen oxidase deficiency Abbreviation:HC
- Uroporphyrinogen III: symbol species_21; in MITOCHONDRIA; initial 0; CHEBI:15437
- Glycine: symbol species_22; in MITOCHONDRIA; initial 0; HMDB HMDB0000123. Alternative name: Glycine
- HMBS: symbol species_23; in MITOCHONDRIA; initial 0; GeneID 3145. Alternative name: PBG-Deaminase
- Coproporphyrinogen I: symbol species_24; in MITOCHONDRIA; initial 0; CHEBI:28607
- UROS: symbol species_25; in MITOCHONDRIA; initial 0; GeneID 7390. Alternative name: UR0-111-synthase
- Hypertyrosinemia type I
: symbol species_26; in default; initial 0
- Congenital erythropoietic porphyria: symbol species_27; in default; initial 0; OMIM:263700. Alternative name: Uroporphyrinogen III synthase deficiency Morbus Gunther Abbreviation: CEP
- Variegate porphyria: symbol species_28; in default; initial 0; OMIM:176200. Alternative name: Protoporphyrinogen oxidase deficiency Abbreviation: PV
- ALAS1: symbol species_29; in MITOCHONDRIA; initial 0; GeneID 211. Alternative name: ALA-Synthase
- Porphobilinogen: symbol species_30; in MITOCHONDRIA; initial 0; CHEBI:17381
- 5-aminolevulinate dehydratase 
porphyria
: symbol species_31; in default; initial 0; OMIM:125270. Alternative name: DOSS porphyria Abbreviation:ALADP
- Uroporphyrinogen I: symbol species_32; in MITOCHONDRIA; initial 0; CHEBI:28766
- UROD: symbol species_33; in MITOCHONDRIA; initial 0; GeneID 7389. Alternative name: URO-Decarboxylase
- delta-aminolevulinic acid: symbol species_34; in MITOCHONDRIA; initial 0; CHEBI:17549
- Hexacarboxylporphyrin III: symbol species_35; in MITOCHONDRIA; initial 0; HMDB HMDB0001952. Alternative name: Hexacarboxyporphyrinogen III
- protoporphyrin IX: symbol species_36; in MITOCHONDRIA; initial 0; CHEBI:57306
- PPOX: symbol species_37; in MITOCHONDRIA; initial 0; GeneID 5498. Alternative name:Proto-Oxidase
- Hexacarboxylporphyrin I: symbol species_38; in MITOCHONDRIA; initial 0; HMDB HMDB0000743. Alternative name: Hexacarboxyporphyrinogen I
- X-linked sideroblastic anemia: symbol species_39; in default; initial 0; OMIM:300751. Alternative name: Erythroid 5-aminolevulinate synthase deficiency Abbreviation: XLSA
- Protoporphyrinogen IX: symbol species_40; in MITOCHONDRIA; initial 0; CHEBI:15435
- hydroxymethylbilane: symbol species_41; in MITOCHONDRIA; initial 0; CHEBI:57845

Reactions
1. idd948c966 (biochemical reaction): protoporphyrin IX => Protoheme + Lead poisoning [default] (species_16) + Erythropoietic protoporphyria

   catalyst: FECH
   rhea 22586, PMID 27982422, PMID 10692079, PMID 30704898, PMID 31117811, PMID 31085196, PMID 16330345
2. idbbcdfe64 (biochemical reaction): Pentacarboxylporphyrin I => Coproporphyrinogen I
   PMID 10692079
3. idbd6eff4a (biochemical reaction): Coproporphyrinogen III => Protoporphyrinogen IX + Hereditary coproporphyria
 + Harderoporphyria + Lead poisoning [default] (species_16)
   catalyst: CPOX
   rhea 18258, PMID 21103937, PMID 27982422, PMID 30828546, PMID 31117811, PMID 28149023, PMID 31085196
4. idfc2e7cdd: Protoheme + Negative feedback => ALAS1
   PMID 27496948, PMID 31085196, PMID 30594473
5. idc4a7e9e0 (biochemical reaction): hydroxymethylbilane => Uroporphyrinogen III + Uroporphyrinogen I + Congenital erythropoietic porphyria
   catalyst: UROS
   rhea 18966, PMID 27982422, PMID 15982550, PMID 10692079, PMID 31326287, PMID 30594473
6. idf54dc08f (biochemical reaction): Uroporphyrinogen I => Coproporphyrinogen I
   catalyst: UROD
   rhea 31240, PMID 10692079
7. idc9bc46a4 (biochemical reaction): Uroporphyrinogen III => Heptacarboxylporphyrin III + Porphyria cutanea tarda

 + Hepatoerythropoietic porphyria
   catalyst: UROD
   PMID 15982550, PMID 27982422, PMID 31326287
8. idfd4c1330 (biochemical reaction): Uroporphyrinogen I => Heptaporphyrin
   catalyst: UROD
   PMID 10692079
9. id5c825522 (biochemical reaction): Heptaporphyrin => Hexacarboxylporphyrin I
   PMID 10692079
10. ide2fc7369 (biochemical reaction): Hexacarboxylporphyrin I => Pentacarboxylporphyrin I
   PMID 10692079
11. id42ad9495 (biochemical reaction): succinyl-CoA + Glycine => delta-aminolevulinic acid
   catalysts: ALAS2, ALAS1
   rhea 12922, PMID 20506125, PMID 30594473
12. id17469d8 (biochemical reaction): Porphobilinogen => hydroxymethylbilane + Acute intermittent porphyria
   catalyst: HMBS
   rhea 13186, PMID 27982422, PMID 23720291, PMID 30594473
13. idf3c76b3c (biochemical reaction): Heptacarboxylporphyrin III => Hexacarboxylporphyrin III
   PMID 31326287
14. idc365e029 (biochemical reaction): delta-aminolevulinic acid => Porphobilinogen + 5-aminolevulinate dehydratase 
porphyria
 + Hypertyrosinemia type I
 + Lead poisoning [default] (species_11)
   catalyst: ALAD
   rhea 24065, PMID 6826727, PMID 33199206, PMID 27982422, PMID 17366816, PMID 6427116, PMID 26132003
15. id97584911 (biochemical reaction): Protoporphyrinogen IX => protoporphyrin IX + Variegate porphyria
   catalyst: PPOX
   rhea 25577, PMID 27982422, PMID 31085196, PMID 30594473
16. iddd225601 (biochemical reaction): Pentacarboxyl porphyrinogen III => Coproporphyrinogen III
   PMID 31326287
17. id49b18ac (catalysis): ALAS2 => X-linked protophyria
   PMID 27982422, PMID 30704898
18. id68a81d50 (catalysis): ALAS2 => X-linked sideroblastic anemia
   PMID 30098397, PMID 26637696
19. idcafaef9b (biochemical reaction): Uroporphyrinogen III => Coproporphyrinogen III + Hepatoerythropoietic porphyria + Porphyria cutanea tarda


   catalyst: UROD
   rhea 19866, PMID 27982422, PMID 15982550, PMID 30594473
20. idf30db84 (biochemical reaction): Hexacarboxylporphyrin III => Pentacarboxyl porphyrinogen III
   PMID 31326287

This is WP5169 (SBML model, repository BiGCAT-UM/imd-pathway-curation).



Defects in the heme biosynthesis in a hepatocyte can result in specific metabolic disorders called porphyrias. These diseases can be split into two categories, namely acute porphyrias and non-acute porphyrias. Acute hepatic porphyria (AIP), variegate porphyria (VP), hereditary coproporphyria (HCP), and Doss porphyria (ALADP) are all part of the acute-hepatic porphyrias. This type is often associated with an overproduction of neurotoxic porphyrins and porphyrin precursors.
The non-acute porphyrias include, porphyria cutanea tarda, erythropoietic porphyria, and congenital erythropoietic porphyria. These diseases are instead characterised by photosensitivity of the skin and in severe cases liver damage, caused by porphyrins. Another type of porphyria are the X-linked protoporphyria diseases, which are a result of a gain of function mutation in the 5-aminolevulinic acid synthase 2 gene. This causes an accumulation of protoporphyrin IX. The disease present in the patient is determined by what enzyme is affected in the heme biosynthesis pathway. This pathway has been constructed using chapter 33 of the book; Physician's Guide to the Diagnosis, Treatment, and Follow-Up of Inherited Metabolic Diseases (first edition), by N.Blau et al (ISBN 3642403360 (978-3642403361)).
[ARROW:id3a7eae7b] Curved connections are not supported. [ARROW:id4d643d05] Curved connections are not supported. [ARROW:idc6dddf6d] Curved connections are not supported. [CONVERSION:ide61e6705] Curved connections are not supported. [TBAR:idfc2e7cdd] Invalid interaction type. [ARROW:id81977923] Invalid interaction type "ARROW" as an output from reaction. [ARROW:id749c13aa] Invalid interaction type "ARROW" as an output from reaction. [ARROW:id3cb7562a] Invalid interaction type "ARROW" as an output from reaction. [ARROW:idf1326b76] Invalid interaction type "ARROW" as an output from reaction. [ARROW:id328adba5] Invalid interaction type "ARROW" as an output from reaction. [ARROW:ide9e0fc7e] Invalid interaction type "ARROW" as an output from reaction. [ARROW:idc6dddf6d] Invalid interaction type "ARROW" as an output from reaction. [ARROW:id369c380a] Invalid interaction type "ARROW" as an output from reaction. [ARROW:idc97a2fcd] Invalid interaction type "ARROW" as an output from reaction. [LINE:id8cc39895] Invalid interaction type as an input to reaction. [ARROW:id3a7eae7b] Invalid interaction type "ARROW" as an output from reaction. [ARROW:id36e169e6] Invalid interaction type "ARROW" as an output from reaction. [ARROW:id9d85d8a1] Invalid interaction type "ARROW" as an output from reaction. [ARROW:id1668d888] Invalid interaction type "ARROW" as an output from reaction. [ARROW:id4d643d05] Invalid interaction type "ARROW" as an output from reaction. [ARROW:id85933242] Invalid interaction type "ARROW" as an output from reaction. [Label:d9fe0] Label cannot be part of reaction. Tranforming to Unknown [Label:e03fb] Label cannot be part of reaction. Tranforming to Unknown [Label:c929d] Label cannot be part of reaction. Tranforming to Unknown [Label:d6c81] Label cannot be part of reaction. Tranforming to Unknown [Label:b1fc4] Label cannot be part of reaction. Tranforming to Unknown [Label:f3658] Label cannot be part of reaction. Tranforming to Unknown [Label:c2a46] Label cannot be part of reaction. Tranforming to Unknown [Label:c5f80] Label cannot be part of reaction. Tranforming to Unknown [Label:cd87e] Label cannot be part of reaction. Tranforming to Unknown [Label:a2a0b] Label cannot be part of reaction. Tranforming to Unknown [Label:ee6da] Label cannot be part of reaction. Tranforming to Unknown [Label:eeff0] Label cannot be part of reaction. Tranforming to Unknown [Label:c23b9] Label cannot be part of reaction. Tranforming to Unknown [Label:b0352] Label cannot be part of reaction. Tranforming to Unknown [Label:d6d5e] Label cannot be part of reaction. Tranforming to Unknown [Label:b9cb4] Label cannot be part of reaction. Tranforming to Unknown [NegativeInfluenceReaction:idfc2e7cdd] Reaction should contain only one reactant and one product. [BiopaxReference:bda] Biopax publication doesn't exist. [BiopaxReference:bda] Biopax publication doesn't exist. [-:-] Miriam data (PUBMED: 10692079) for idc4a7e9e0 already exists. Ignoring... [-:-] Miriam data (PUBMED: 26132003) for idc365e029 already exists. Ignoring... [BiopaxReference:bda] Biopax publication doesn't exist. [BiopaxReference:bda] Biopax publication doesn't exist. [BiopaxReference:bda] Biopax publication doesn't exist. [-:-] Miriam data (PUBMED: 27982422) for idcafaef9b already exists. Ignoring... [BiopaxReference:bda] Biopax publication doesn't exist. [BiopaxReference:bda] Biopax publication doesn't exist. [-:-] Miriam data (PUBMED: 27982422) for idc9bc46a4 already exists. Ignoring...